ANO8 (anoctamin 8)
Signalling relations curated in SPIKE. Organism: Homo sapiens.

- Interacts with: COQ9 (Y2H) [PMID 16169070]